# HOXA2
Type: protein
Organism: Homo sapiens
Identifier: O43364
Protein name: Homeobox protein Hox-A2

Curated causal relations that act on it:
HNRNPU (Heterogeneous nuclear ribonucleoprotein U) stabilizes HOXA2 by post transcriptional regulation (indirect).
  Evidence (PMID 17174306): In the present study, we show that hnRNP-U specifically enhances the expression of tumor necrosis factor alpha mRNA by increasing its stability, possibly through binding to the 3' untranslated region. We also show that hnRNP-U enhances the expression of several other genes as well, including GADD45A, HEXIM1, HOXA2, IER3, NHLH2, and ZFY, by binding to and stabilizing these mRNAs.